seleno-amino acid detoxification and volatilization II

Organisms with evidence: Brassica juncea, Sporobolus alterniflorus, Spartina
Source: PlantCyc 17.0

Steps:
1. S-adenosyl-L-methionine + L-selenomethionine => S-adenosyl-L-homocysteine + Se-methyl-Se-L-methionine (EC 2.1.1.12; RXN-11062)
   enzyme: selenomethionine Se-methyltransferase [Arabidopsis thaliana], encoded by AT5G49810; evidence: PMID 12692340. Note: The enzyme is unique to plants.
   enzyme: selenocysteine methyltransferase [Astragalus bisulcatus], encoded by SMTA; evidence: PMID 8706715, 19309459. Note: A cDNA clone was isolated from astragalus bis and its molecular characterization revealed that it has homology to HMT enzymes. This enzyme was shown to have specific selenocysteine methyltransferase activity. The mutation of Ala to Threonine amino acid in the active acid gives its enzymatic capacity to methylate homocysteine. This gene product accumulates in the chloroplast, which is the site of Se accumulation.
   enzyme: S-adenosyl-L-methionine:selenomethionine S-methyltransferase [Brassica oleracea], encoded by HMT1; evidence: PMID 17391716. Note: A cDNA clone was isolated from Brassica oleracea italica and recombinantly expressed in E.coli. The functional characterization of the recombinant protein showed that the gene encoded an enzyme with high substrate specificity for S-adenosyl-L-homocysteine. Unlike SMT the expression of BoHMT1 was not enhanced by exposure to selenium but altered by sulfur. HMT1 appears to play a role in both sulphur and selenium metabolism.
2. H+ + Se-methyl-Se-L-methionine => dimethylselenopropanoate-amine + CO2 (EC 4.1.1; RXN-12731)
   no enzyme is linked to this step in the database
3. dimethylselenopropanoate-amine + dioxygen + H2O => 3-dimethylselenopropanal + ammonium + hydrogen peroxide (EC 1.4.3; RXN-12732)
   no enzyme is linked to this step in the database
4. 3-dimethylselenopropanal + an oxidized electron carrier + H2O => dimethylselenoniopropanoate + a reduced two electron carrier + H+ (EC 1.2; RXN-12733)
   no enzyme is linked to this step in the database
5. dimethylselenoniopropanoate => dimethyl selenide + acrylate + H+ (EC 4.4.1; RXN-12762)
   no enzyme is linked to this step in the database

Genes (3): AT5G49810, SMTA, HMT1

Identifier: PWY-6935
Pathway class: Seleno-Amino Acid Detoxification
Part of: superpathway of seleno-compound metabolism
Linked pathways: L-selenomethionine -> seleno-amino acid detoxification and volatilization I -> seleno-amino acid biosynthesis (plants)
Expected taxonomic range: Viridiplantae
References: PMID 10759525, 15012198, 14748935, 19309459, 19800657, 21628258, 19656903, 12376649, 10889264

Summary:
General Background Selenium is an essential micronutrient for animals and humans but has not yet been proven to be an essential micronutrient for land plants [PMID 11683552, 16307305]. There is evidence, however, of Chlamydomonas proteins that contains a selenocysteine residue suggesting that algal species might also require Se0 [PMID 17105189, 12110581]. The health requirement of Se0 for humans and animals can be met by crops and forage plants that contain selenocompounds. Helianthus annuus among the oilseed crops was shown to be a good source for this micronutrient [PMID 15012198]. In addition, there is evidence that certain seleno-compounds, including selenomethionine, have anti-carcinogenic properties [PMID 14748935]. Despite its importance as a micronutrient, higher concentrations of Se0 are toxic to humans, other animals, and plants largely because transporters and enzymes involved in sulfur and sulfo-compound metabolism can often erroneously substitute Se0 for sulfur and can misincorporate seleno-amino acids into proteins [PMID 21913064, 12753978, 16661781]. In general, plants take up both selenate and selenite from soil. A series of reduction steps converts selenate to selenide / hydrogen selenide and this is assimilated into the seleno-amino acids selenocysteine and selenomethionine [PMID 19309459]. In Se accumulator plants, these seleno-amino acids may be modified to create organic seleno-compounds for storage. Seasonal weeds like Silene gallica and Avena sterilis ludoviciana along with perennial weeds like Cirsium arvense employ this strategy and accumulate high amounts of Se0 [PMID 19800657]. Se accumulation can help to protect plants against attacks by prairie dogs, insects, and fungi (see refs in [PMID 21628258]). Other plants, like Arabidopsis thaliana col generate seleno-compounds as well, but rather than storing them, they transform them into less toxic volatile compounds such as dimethyl selenide (DMSe) that can then be released from the plants [PMID 10759525]. This process is also called phytovolatilization [PMID 19656903]. While these strategies directly benefit the plants that employ them, they can also be put to use for the phytoremediation of seleniferous soils that contain dangerously high amounts of Se0. Numerous insights into endogenous seleno-compound metabolism in plants have been gained through efforts to engineer plants that show improved selenium phytoremediation abilities [PMID 15005814, 19800657, 19893365, 17445958, 10759525]. About This Pathway To reduce the risk of misincorporating selenomethionine into proteins, this compound can be methylated to form the non-coding seleno-amino acid Se-methyl-Se-methionine. Some Se hyperaccumulating plants may sequester this compound. Both Se-non-accumulators and accumulators may also further metabolize Se-methyl-Se-methionine to produce the volatile dimethyl selenide. This could occur in at least two manners. Many plants, such as Arabidopsis, may simply break down Se-methyl-Se-methionine in a one-step process that could be based on chemical decomposition or enzyme catalysis [PMID 12376649]. However, as depicted in this pathway, halophytic species likely produce dimethyl selenide through a four-step process that mimics their dimethylsulfoniopropionate (DMSP) biosynthesis pathway. In Brassica juncea the intermediate compound dimethylselenoniopropionate serves as an excellent precursor for dimethyl selenide production [PMID 10759525]. Moreover, there is evidence that Spartina alterniflora produces dimethylselenoniopropionate when grown in the presence of elevated levels of selenate, providing further support for this biosynthetic route in planta. The Spartina enzymes shown to function in DMSP biosynthesis [PMID 10889264] may perform analogous functions in DMSeP production.
